Ditiocarb
Drosophila melanogaster, Comparative Toxicogenomics Database, MeSH D004050

Interactions in context:
- [Amitrole co-treated with Ditiocarb] promotes the reaction [Dichlorvos results in increased activity of CASP3 protein] (PMID 17640809)
- [Amitrole co-treated with Ditiocarb] promotes the reaction [Dichlorvos results in increased activity of CASP9 protein] (PMID 17640809)
- [Amitrole co-treated with Ditiocarb] inhibits the reaction [Dichlorvos results in increased activity of CAT protein] (PMID 17640809)
- [Amitrole co-treated with Ditiocarb] promotes the reaction [Dichlorvos results in increased expression of GSR protein] (PMID 17640809)
- [Amitrole co-treated with Ditiocarb] inhibits the reaction [Dichlorvos results in increased activity of SOD1 protein] (PMID 17640809)
